An enzyme class
Reactions measured:
- ATP + D-Fructose <-> beta-D-Fructose 6-phosphate + ADP
- ITP + D-Fructose <-> IDP + D-Fructose 6-phosphate
- dATP + D-Fructose <-> dADP + D-Fructose 6-phosphate
- ATP + D-Mannose <-> ADP + D-Mannose 6-phosphate
- ATP + D-Glucose <-> ADP + D-Glucose 6-phosphate
- ATP + D-Fructose <-> ADP + D-Fructose 6-phosphate
- ATP + beta-D-Fructose <-> beta-D-Fructose 6-phosphate + ADP
- ATP + Fructose <-> ADP + Fructose 6-phosphate
- UTP + Fructose <-> UDP + Fructose 6-phosphate
- CTP + Fructose <-> CDP + Fructose 6-phosphate
- GTP + Fructose <-> GDP + Fructose 6-phosphate
- UTP + D-Fructose <-> UDP + D-Fructose 6-phosphate

EC 2.7.1.4, fructokinase (SABIO-RK enzyme)
Other names: ATP:D-fructose 6-phosphotransferase; fructokinase (phosphorylating); D-fructokinase; D-fructose(D-mannose)kinase
Class: Transferases > Transferring phosphorous-containing groups > Phosphotransferases with an alcohol group as acceptor